Pathway figure: Reverse transsulfurylation pathway in mycobacteria
Paper: Drug Targets in Mycobacterial Sulfur Metabolism. Devayani P. Bhave, et al. Infect Disord Drug Targets. ;7(2):140-158. PMC3106421, F7
Candidate Homo sapiens genes, from OCR of the figure and alias matching: AHCY
